Reaction: a cis,cis-delta5,23-C42:2-[acp] (MNXM11051) + Malonyl-acyl-carrierprotein- (MNXM731940) = a cis,cis-delta7,25-3-oxo-C44:2-[acp] (MNXM11056) + CO2 (MNXM13) + ACP (MNXM740696)
Not balanced or not checked.

The same reaction in each source database:
- ModelSEED: Malonyl-acyl-carrierprotein- + a cis,cis-delta5,23-C42:2-[acp] = CO2 + ACP + a cis,cis-delta7,25-3-oxo-C44:2-[acp]

Names: cis,cis-delta7,25-3-oxo-C44:2-[acyl-carrier protein] synthase

Source identifiers: ModelSEED rxn46224
MetaNetX MNXR186750
